# putative acetyltransferase
KEGG ortholog K03827
Symbol: yjaB
EC: 2.3.1.-

[Functional classification]
KEGG Orthology (KO) > Not Included in Pathway or Brite > Unclassified: metabolism > Enzymes with EC numbers

[Genes in model organisms]
Escherichia coli K-12 MG1655: yjaB
Pseudomonas aeruginosa PAO1: PA0249, PA1428

[Cross-references]
COG: COG0454

[References]
Christensen DG et al. Identification of Novel Protein Lysine Acetyltransferases in Escherichia coli. mBio 9:e01905-18 (2018) PMID:30352934
